Pathway figure: Schematic diagram of ERS regulating autophagy through four pathways
Paper: Endoplasmic reticulum stress-mediated apoptosis and autophagy in osteoarthritis: From molecular mechanisms to therapeutic applications. Yifan Lu, et al. Cell Stress Chaperones. 2024 Dec;29(6). PMC11667160, F5
Automatic matches of the figure's words to Homo sapiens gene names (unchecked): ATF6, XBP1, TRAF2, ATF4, SESN2, MTOR

Caption: A schematic diagram of ERS regulating autophagy through four pathways. ERS primarily regulates autophagy through four pathways: PERK, ATF6, and Ca2+, with the central regulator being CHOP. Upon activation of ERS, IRE1α interacts with Beclin1 via the TRAF2 and JNK pathway to enhance autophagy. ATF6 initiates the activation of DAPK, which in turn triggers autophagy via Beclin1. All three UPR pathways possess the capacity to modulate autophagy through the induction of CHOP protein expression. Furthermore, Ca2+ can also participate in the regulation of autophagy by engaging PKC and CAMKK. This figure is created with BioRender.com. Abbreviations used: ATF6, activating transcription factor 6; ERS, endoplasmic reticulum stress; IRE1, inositol-requiring enzyme 1; PERK, protein kinase-like ER kinase
